Nrf2-keap1/ARE signaling pathway
Unraveling the Nrf2-ARE Signaling Pathway in the DF-1 Chicken Fibroblast Cell Line: Insights into T-2 Toxin-Induced Oxidative Stress Regulation. Suisui Gao, et al. Toxins (Basel). 2023 Nov;15(11). PMC10674583, F1

Text mining of the figure suggests these Homo sapiens genes: KEAP1, CAT, MAF, NQO1
